Reaction: 1-4,7,10,13,16,19-Docosahexaenoyl-sn-glycerol-3-phosphate (MNXM1091659) + (9Z)-hexadecenoyl-CoA (MNXM1364251) = 1-4,7,10,13,16,19-docosahexaenoyl-2-9-hexadecenoyl-sn-glycerol-3-phosphate (MNXM1093585) + CoA (MNXM727276)
Not balanced or not checked.
Compounds:
- 1-4,7,10,13,16,19-Docosahexaenoyl-sn-glycerol-3-phosphate (MNXM1091659; biggM:1docos4710131619eg3p)
- (9Z)-hexadecenoyl-CoA (MNXM1364251; chebi:61540), C37H60N7O17P3S, charge -4, SMILES CCCCCC/C=C\CCCCCCCC(=O)SCCNC(=O)CCNC(=O)[C@H](O)C(C)(C)COP(=O)([O-])OP(=O)([O-])OC[C@H]1O[C@@H](N2C=NC3=C2N=CN=C3N)[C@H](O)[C@@H]1OP(=O)([O-])[O-]
- 1-4,7,10,13,16,19-docosahexaenoyl-2-9-hexadecenoyl-sn-glycerol-3-phosphate (MNXM1093585; biggM:pa226n31619Z)
- CoA (MNXM727276; chebi:57287), C21H32N7O16P3S, charge -4, SMILES CC(C)(COP(=O)([O-])OP(=O)([O-])OC[C@H]1O[C@@H](N2C=NC3=C2N=CN=C3N)[C@H](O)[C@@H]1OP(=O)([O-])[O-])[C@@H](O)C(=O)NCCC(=O)NCCS

The same reaction in each source database:
- BiGG: Coenzyme A + 1-4,7,10,13,16,19-docosahexaenoyl-2-9-hexadecenoyl-sn-glycerol-3-phosphate = Hexadecenoyl-CoA (n-C16:1CoA) + 1-4,7,10,13,16,19-Docosahexaenoyl-sn-glycerol-3-phosphate

Names: 1-4,7,10,13,16,19-Docosahexaenoyl-sn-glycerol-3-phosphate O-acyltransferase (C16:1(9Z)) (CoA Substrate)

Source identifiers: BiGG AGPATCOA_DHA_HDE_c
MetaNetX MNXR154459
